Tetrahydrofolate interconversion in Parabacteroides distasonis (strain ATCC 8503 / DSM 20701 / CIP 104284 / JCM 5825 / NCTC 11152)

Class: One-carbon metabolism

Member: Formate--tetrahydrofolate ligase, gene fhs (BDI_1014), UniProt A6LAR6, EC 6.3.4.3
  (6S)-5,6,7,8-tetrahydrofolate + formate + ATP = (6R)-10-formyltetrahydrofolate + ADP + phosphate [RHEA:20221]
  Evidence for the pathway: by sequence model
Member: Bifunctional protein FolD, gene folD (BDI_0219), UniProt A6L8J2, EC 1.5.1.5, 3.5.4.9
  (6R)-5,10-methylene-5,6,7,8-tetrahydrofolate + NADP(+) = (6R)-5,10-methenyltetrahydrofolate + NADPH [RHEA:22812]
  (6R)-5,10-methenyltetrahydrofolate + H2O = (6R)-10-formyltetrahydrofolate + H(+) [RHEA:23700]
  Evidence for the pathway: by sequence model
Member: Serine hydroxymethyltransferase, gene glyA (BDI_1271), UniProt A6LBG7, EC 2.1.2.1
  (6R)-5,10-methylene-5,6,7,8-tetrahydrofolate + glycine + H2O = (6S)-5,6,7,8-tetrahydrofolate + L-serine [RHEA:15481]
  Cofactors: pyridoxal 5'-phosphate
  Location: Cytoplasm
  Function: Catalyzes the reversible interconversion of serine and glycine with tetrahydrofolate (THF) serving as the one-carbon carrier. This reaction serves as the major source of one-carbon groups required for the biosynthesis of purines, thymidylate, methionine, and other important biomolecules. Also exhibits THF-independent aldolase activity toward beta-hydroxyamino acids, producing glycine and aldehydes, via a retro-aldol mechanism.
  Evidence for the pathway: by sequence model
